Bacillomycin D
KEGG compound C12267

Pathways:
Nonribosomal peptide structures (map01054)
